N-acetylmuramoyl-L-alanyl-D-glutamyl-L-lysyl-D-alanine-diphosphoundecaprenyl-N-acetylglucosamine (cpd23339) in ModelSEED biochemistry

formula C91H148N7O25P2, charge -3, mass 1803.0; SMILES CC(=O)N[C@H]1[C@H](O[C@H]2[C@H](O[C@H](C)C(=O)N[C@@H](C)C(=O)N[C@H](CCC(=O)N[C@@H](CCCC[NH3+])C(=O)N[C@H](C)C(=O)[O-])C(=O)[O-])[C@@H](NC(C)=O)[C@@H](OP(=O)([O-])OP(=O)([O-])OC/C=C(/C)CC/C=C(/C)CC/C=C(/C)CC/C=C(/C)CC/C=C(/C)CC/C=C(/C)CC/C=C(/C)CC/C=C(/C)CC/C=C(\C)CC/C=C(\C)CCC=C(C)C)O[C@@H]2CO)O[C@H](CO)[C@@H](O)[C@@H]1O; InChIKey WVVHHGITPQKEIJ-ZPGPXCSOSA-K

Synonyms: ditrans,octacis-undecaprenyldiphospho-N-acetyl-(N-acetylglucosaminyl)muramoyl-L-alanyl-D-glutamyl-L-lysyl-D-alanyl-diphosphoundecaprenyl-N-acetylglucosamine; Und-PP-beta-D-GlcNAc-(1->4)-MurNAc-L-Ala-gamma-D-Glu-L-Lys-D-Ala; beta-D-GlcNAc-(1->4)-MurNAc(oyl-L-Ala-gamma-D-Glu-L-Lys-D-Ala)-PP-Und; ditrans,octacis-undecaprenyldiphospho-N-acetyl-(N-acetylglucosaminyl)muramoyl-L-alanyl-gamma-D-glutamyl-L-lysyl-D-alanine; lipid II (tetrapeptide)

MetaCyc CPD-12304

Formed in:
- H2O + GlcNAc-(1->4)-MurNAc(oyl-L-Ala-gamma-D-iGln-L-Lys-D-Ala)-diphosphoundecaprenol => NH3 + N-acetylmuramoyl-L-alanyl-D-glutamyl-L-lysyl-D-alanine-diphosphoundecaprenyl-N-acetylglucosamine (rxn21656)
- UDP-N-acetylglucosamine + N-acetylmuramoyl-L-alanyl-gamma-D-glutamyl-L-lysyl- D-alanyl-diphosphoundecaprenol <=> UDP + H+ + N-acetylmuramoyl-L-alanyl-D-glutamyl-L-lysyl-D-alanine-diphosphoundecaprenyl-N-acetylglucosamine (rxn21657, EC 2.4.1.227)